Type: synthetic organic, approved drug

Targets:
1. Angiotensin-converting enzyme (inhibitor, inhibition; pKi 9.4; rabbit; PMID 2836590)
2. Angiotensin-converting enzyme [Ace] (inhibitor, inhibition, selective; pIC50 8.1; rat; PMID 2836590)

Ligand: zofenoprilat